TFG1, transcription factor IIF subunit TFG1 (Saccharomyces cerevisiae S288c)
============================================================

Lipid-related gene in the LIPID MAPS Proteome Database (LMP007497). Gene ID 853098. UniProt P41895.

Synonyms: RAP74; SSU71
Alternate names: transcription factor IIF subunit TFG1
Function: TFIIF is a general transcription initiation factor that binds to RNA polymerase II. Its functions include the recruitment of RNA polymerase II to the promoter bound DNA-TBP-TFIIB complex, decreasing the affinity of RNA polymerase II for non-specific DNA, allowing for the subsequent recruitment of TFIIE and TFIIH, and facilitating RNA polymerase II elongation. {ECO:0000269 PubMed:1331085}.
Ptm: Phosphorylated on Ser and other residues by TAF1 and casein kinase II-like kinases. {ECO:0000250}.
Similarity: Belongs to the TFIIF alpha subunit family. {ECO:0000305}.
Subcellular Location: Nucleus.
Subunit: TFIIF is composed of three different subunits: TFG1/RAP74, TFG2/RAP30 and TAF14.
Domains: Transcription Factor IIF, Rap30/Rap74, interaction; Transcription initiation factor IIF, alpha subunit